# Semi-phosphorylative Entner-Doudoroff pathway, gluconate/galactonate => glycerate-3P
KEGG module M00633
Class: Pathway modules > Carbohydrate metabolism > Central carbohydrate metabolism

## Reaction steps
Step 1: D-Gluconic acid => 2-Dehydro-3-deoxy-D-gluconate. D-Gluconic acid <=> 2-Dehydro-3-deoxy-D-gluconate + H2O (R01538, EC 4.2.1.140, 4.2.1.39); catalysed by gluconate/galactonate dehydratase (gnaD, K05308).
Step 2: 2-Dehydro-3-deoxy-D-gluconate => 2-Dehydro-3-deoxy-6-phospho-D-gluconate. ATP + 2-Dehydro-3-deoxy-D-gluconate <=> ADP + 2-Dehydro-3-deoxy-6-phospho-D-gluconate (R01541, EC 2.7.1.178, 2.7.1.45); catalysed by 2-dehydro-3-deoxyglucono/galactono-kinase (sskdgK, K18126).
Step 3: 2-Dehydro-3-deoxy-6-phospho-D-gluconate => D-Glyceraldehyde 3-phosphate + Pyruvate. 2-Dehydro-3-deoxy-6-phospho-D-gluconate <=> D-Glyceraldehyde 3-phosphate + Pyruvate (R05605, EC 4.1.2.14, 4.1.2.55); catalysed by 2-dehydro-3-deoxy-phosphogluconate/2-dehydro-3-deoxy-6-phosphogalactonate aldolase (kdpgA, K11395).
Step 4: New starting compound: D-Galactonate => 2-Dehydro-3-deoxy-D-galactonate. D-Galactonate <=> 2-Dehydro-3-deoxy-D-galactonate + H2O (R03033, EC 4.2.1.140, 4.2.1.6); catalysed by gluconate/galactonate dehydratase (gnaD, K05308).
Step 5: 2-Dehydro-3-deoxy-D-galactonate => 2-Dehydro-3-deoxy-6-phospho-D-galactonate. ATP + 2-Dehydro-3-deoxy-D-galactonate <=> ADP + 2-Dehydro-3-deoxy-6-phospho-D-galactonate (R03387, EC 2.7.1.178, 2.7.1.58); catalysed by 2-dehydro-3-deoxyglucono/galactono-kinase (sskdgK, K18126).
Step 6: 2-Dehydro-3-deoxy-6-phospho-D-galactonate => D-Glyceraldehyde 3-phosphate. 2-Dehydro-3-deoxy-6-phospho-D-galactonate <=> Pyruvate + D-Glyceraldehyde 3-phosphate (R01064, EC 4.1.2.21, 4.1.2.55); catalysed by 2-dehydro-3-deoxy-phosphogluconate/2-dehydro-3-deoxy-6-phosphogalactonate aldolase (kdpgA, K11395).
Step 7: D-Glyceraldehyde 3-phosphate => 3-Phospho-D-glycerate. D-Glyceraldehyde 3-phosphate + NADP+ + H2O <=> 3-Phospho-D-glycerate + NADPH + H+ (R01058, EC 1.2.1.9, 1.2.1.90); catalysed by glyceraldehyde-3-phosphate dehydrogenase [NAD(P)+] (gapN, K18978). Alternatively: D-Glyceraldehyde 3-phosphate + NAD+ + H2O <=> 3-Phospho-D-glycerate + NADH + H+ (R10860, EC 1.2.1.90); catalysed by glyceraldehyde-3-phosphate dehydrogenase [NAD(P)+] (gapN, K18978).

## Required orthologs, block by block
Step 1: gluconate/galactonate dehydratase (gnaD, K05308)
Step 2: 2-dehydro-3-deoxyglucono/galactono-kinase (sskdgK, K18126)
Step 3: 2-dehydro-3-deoxy-phosphogluconate/2-dehydro-3-deoxy-6-phosphogalactonate aldolase (kdpgA, K11395)
Step 4: glyceraldehyde-3-phosphate dehydrogenase [NAD(P)+] (gapN, K18978)

## Logical definition
K05308 K18126 K11395 K18978

## Pathways
* Pentose phosphate pathway (map00030)
* Galactose metabolism (map00052)
* Metabolic pathways (map01100)
* Carbon metabolism (map01200)

## Comment
* Organism group: crenarchaeota

## References
* Ahmed H et al. The semi-phosphorylative Entner-Doudoroff pathway in hyperthermophilic archaea: a re-evaluation. Biochem J 390:529-40 (2005) doi:10.1042/BJ20041711
